Lrp/AsnC family transcriptional regulator, leucine-responsive regulatory protein
KEGG ortholog K03719
Symbol: lrp

## Functional classification
- KEGG Orthology (KO) > Brite Hierarchies > Protein families: genetic information processing > Transcription factors
- KEGG Orthology (KO) > Brite Hierarchies > Protein families: genetic information processing > Chromosome and associated proteins
- Transcription factors > Prokaryotic type > Helix-turn-helix > Lrp/AsnC family
- Chromosome and associated proteins > Prokaryotic type > Nucleoid associated proteins > Other nucleoid associated proteins

## Genes in model organisms
- Escherichia coli K-12 MG1655: lrp
- Bacillus subtilis subsp. subtilis 168: lrpC, lrpA, lrpB, yezC
- Mycobacterium tuberculosis H37Rv: lrpA
- Pseudomonas aeruginosa PAO1: bkdR, PA2577, PA3965, PA4508, PA4784, lrp

## Cross-references
- COG: COG1522

## References
- Dartois V et al. Alterations in the flow of one-carbon units affect KinB-dependent sporulation in Bacillus subtilis. Mol Microbiol 25:39-51 (1997) doi:10.1046/j.1365-2958.1997.4491805.x
- Dame RT. The role of nucleoid-associated proteins in the organization and compaction of bacterial chromatin. Mol Microbiol 56:858-70 (2005) doi:10.1111/j.1365-2958.2005.04598.x
- Azam TA and Ishihama A. Twelve species of the nucleoid-associated protein from Escherichia coli. Sequence recognition specificity and DNA binding affinity. J Biol Chem 274:33105-13 (1999) doi:10.1074/jbc.274.46.33105
